Curated chemical-gene interactions, Comparative Toxicogenomics Database
Organism: Sus scrofa

Effects on cell and tissue processes:
- the compound results in increased positive regulation of guanylate cyclase activity, in Endothelial Cells, Cells, Cultured (PMID 19466990)

Compound: 3-(4-Amino-5-cyclopropylpyrimidine-2-yl)-1-(2-fluorobenzyl)-1H-pyrazolo(3,4-b)pyridine (MeSH C423582)
